# SERPINB5
Organism: Homo sapiens

Complexes listed under this subunit:
SERPINB5 x2 [PDB; PDB:1xqg, PDB:1wz9, PDB:1xu8]